# The Pleurotolysin Pore-forming (Pleurotolysin) Family (TC 1.C.97)

Transporter Classification Database family. Class 1: Channels/Pores; subclass 1.C: Pore-Forming Toxins (Proteins and Peptides). Superfamily: Pleurotolysin Superfamily.

Pleurotolysin, a sphingomyelin-specific cytolysin consisting of A (17 kDa) and B (59 kDa) components from the basidiomycete Pleurotus ostreatus, assembles into a transmembrane pore complex. Sakurai et al. 2004 cloned complementary and genomic DNAs encoding pleurotolysin, and studied pore-forming properties of recombinant proteins. Recombinant pleurotolysin A lacking the first methionine was purified as a 17-kDa protein with sphingomyelin-binding activity. The cDNA for pleurotolysin B encoded a precursor consisting of 523 amino acid residues, of which N-terminal 48 amino acid residues were absent in natural pleurotolysin B. Mature and precursor forms of pleurotolysin B were expressed as insoluble 59- and 63-kDa proteins, respectively. Although neither recombinant pleurotolysin A nor B alone was hemolytically active at higher concentrations of up to 100 mg/ml, they cooperatively assembled into a membrane pore complex on human erythrocytes and lysed the cell.

Tomita et al. 2004 purified pleurotolysin, a sphingomyelin-specific two-component cytolysin from the basidiocarps of Pleurotus ostreatus and studied pore-formation. Pleurotolysin caused leakage of potassium ions from human erythrocytes and formed membrane pores with a functional diameter of 4-5 nm. Pleurotolysin-induced lysis of human erythrocytes was inhibited by the addition of sphingomyelin-cholesterol liposomes to the extracellular space. Pleurotolysin A specifically bound to sphingomyelin-cholesterol liposomes and caused leakage of the internal carboxyfluorescein in concert with pleurotolysin B. Pleurotolysin A and B bound to human erythrocytes in this sequence and assembled into an SDS-stable, 700-kDa complex. Ring-shaped structures with outer and inner diameters of 14 and 7 nm, respectively, were isolated from the solubilized erythrocyte membranes.

Another two-component hemolysin, erylysin A and B (EryA and EryB), was isolated from an edible mushroom, Pleurotus eryngii (Shibata et al. 2010). Hemolytic activity was exhibited only by the EryA and EryB mixture. EryA showed one band on SDS-PAGE while EryB showed two bands at 15 kDa (EryB1) and 37 kDa (EryB2). At pH 7.2, EryA exists as a homodimer whereas EryB exists as a heterodimer of B1 and B2. CD spectrum analysis showed T(m) values of 47°C and 37°C for EryA and EryB, respectively. EryB was particularly unstable.

While Pleurotolysin B is in the MACPF superfamily (1.C.39), Pleurotolysin A is in the Aegerolysin superfamily. Several members of the Aegerolysin family have been used as tools to detect and visualize ceramide phosphoethanolamine, a major sphingolipid in invertebrates but not in animals (Bhat et al. 2015). It may be distantly related to members of the Equinatoxin Family (1.C.38).

Proteins with membrane-attack complex/perforin (MACPF) domains have a variety of biological roles, including defence and attack, organismal development, and cell adhesion and signalling. The distribution of these proteins in fungi appears to be restricted to some Pezizomycotina and Basidiomycota species only, in correlation with the aegerolysins. These two protein groups coincide in only a few species, and they operate as cytolytic bi-component pore-forming agents (Ota et al. 2014). Representative proteins include pleurotolysin B, which has a MACPF domain, and the aegerolysin-like protein pleurotolysin A, and the very similar ostreolysin A, which have been purified from oyster mushroom (Pleurotus ostreatus). These act in concert to perforate natural and artificial lipid membranes with high cholesterol and sphingomyelin contents. The complex has a 13-meric rosette-like structure with a central lumen that is ~4-5 nm in diameter. The opened transmembrane pore is non-selectively permeable to ions and smaller neutral solutes, and is a cause of cytolysis of a colloid-osmotic type. The biological significance of these proteins for the fungal life-style has been discussed (Ota et al. 2014).

The aegerolysin family consists of several bacterial and eukaryotic aegerolysin-like proteins. It has been found that aegerolysin and ostreolysin are expressed during formation of primordia and fruiting bodies and possibly play a role in the initial phase of fungal fruiting. The bacterial members of this family are expressed during sporulation. Ostreolysin is cytolytic to various erythrocytes and tumor cells because of pore formation (Berne et al. 2002; Berne et al. 2002; Berne et al. 2009).

In this TC family, both constituents of pleurotolysin and ostreolysin (A and B) are included under TC#s 1.C.97.1.1 and 1.2, respectively. However, homologues of Pleurotolysin B are found under TC #s 1.C.97.1.3 - 1.9 while homologues of Pleurotolysin A are found under TC #s 1/C/97.2.1 - 2.4 and 3.1 - 3.8. Pleurotolysins A are not homologous to Pleurotolysins B. While some homologues depend on the presence of both constituents for pore formation, as noted for both pleurotolysin and ostreolysin, some homologues of both A and B can form pores without the other.

Aegerolysin proteins, ostreolysin A6 (OlyA6), pleurotolysin A2 (PlyA2) and erylysin A (EryA), produced by the mushroom genus Pleurotus bind strongly to an invertebrate-specific membrane sphingolipid, and often together with a protein partner pleurotolysin B (PlyB), form transmembrane pore complexes. Pore formation is the basis for the selective insecticidal activity of aegerolysin/PlyB complexes against two economically important coleopteran pests: the Colorado potato beetle and the western corn rootworm. Panevska et al. 2021 evaluated the toxicities of these aegerolysin/PlyB complexes using feeding tests with two ecologically important non-target arthropod species: the woodlouse and the honey bee. The mammalian toxicity of the EryA/PlyB complex was also evaluated after intravenous administration to mice. None of the aegerolysin/PlyB complexes were toxic against woodlice, but OlyA6/PlyB and PlyA2/PlyB were toxic to honeybees, with 48 h mean lethal concentrations (LC50) of 0.22 and 0.39 mg/mL, respectively, in their food. EryA/PlyB was also tested intravenously in mice up to 3 mg/kg body mass, without showing toxicity. With no toxicity seen for EryA/PlyB for environmentally beneficial arthropods and mammals at the tested concentrations, these EryA/PlyB complexes may be used for the development of new bioinsecticides for control of selected coleopteran pests (Panevska et al. 2021).